Curated chemical-gene interactions, Comparative Toxicogenomics Database (part 3 of 4)
Organism: Rattus norvegicus

- the compound inhibits the reaction [[Diethylhexyl Phthalate results in increased detection of oxidative stress] which results in increased abundance of Reactive Oxygen Species], in Kidney, Mitochondria (PMID 35510228)
- the compound inhibits the reaction [[Doxorubicin results in increased detection of oxidative stress] which results in decreased abundance of Glutathione], in Heart (PMID 38997059)
- the compound inhibits the reaction [[Doxorubicin results in increased detection of oxidative stress] which results in increased abundance of Malondialdehyde], in Heart (PMID 38997059)
- the compound inhibits the reaction [[Doxorubicin results in increased detection of oxidative stress] which results in increased abundance of Nitrites], in Heart (PMID 38997059)
- the compound results in decreased DNA catabolic process, in Lymphocytes (PMID 16229341)
- the compound results in decreased DNA catabolic process, in Kidney (PMID 16229341)
- the compound inhibits the reaction [lead acetate results in decreased dopamine biosynthetic process], in Brain (PMID 2604901)
- [the compound co-treated with Methomyl] affects D-ribose metabolic process, in Urine (PMID 28425351)
- [[the compound co-treated with Methomyl] affects D-ribose metabolic process] which results in decreased abundance of Ribose, in Urine (PMID 28425351)
- the compound inhibits the reaction [[Methomyl affects D-xylose metabolic process] which results in increased abundance of Xylitol], in Urine (PMID 28425351)
- the compound inhibits the reaction [[Doxorubicin affects estrogen metabolic process] which results in decreased abundance of Estradiol], in Serum (PMID 32810592)
- the compound inhibits the reaction [[sodium arsenite results in increased abundance of Arsenic] which results in decreased exploration behavior] (PMID 29233033)
- [the compound co-treated with Methomyl] affects fatty acid biosynthetic process, in Urine (PMID 28425351)
- [[the compound co-treated with Methomyl] affects fatty acid biosynthetic process] which results in decreased abundance of Myristic Acid, in Urine (PMID 28425351)
- [[the compound co-treated with Methomyl] affects fatty acid biosynthetic process] which results in increased abundance of stearic acid, in Urine (PMID 28425351)
- [the compound co-treated with Methomyl] affects galactose metabolic process, in Urine (PMID 28425351)
- [the compound co-treated with Methomyl] affects galactose metabolic process, in Plasma (PMID 28425351)
- [[the compound co-treated with Methomyl] affects galactose metabolic process] which results in decreased abundance of Galactose, in Urine (PMID 28425351)
- [[the compound co-treated with Methomyl] affects galactose metabolic process] which results in decreased abundance of Galactose, in Plasma (PMID 28425351)
- the compound results in increased glomerular filtration, in Kidney (PMID 9530244)
- the compound inhibits the reaction [Food Additives results in increased glucose-6-phosphatase activity], in Liver (PMID 16758767)
- the compound inhibits the reaction [Food Additives results in increased glucose-6-phosphatase activity], in Kidney (PMID 16758767)
- the compound inhibits the reaction [phoxim results in decreased glucose homeostasis], in Serum (PMID 30090575)
- the compound inhibits the reaction [[phoxim results in decreased glucose homeostasis] which results in increased abundance of Blood Glucose], in Serum (PMID 30090575)
- [the compound co-treated with Ascorbic Acid co-treated with Quercetin] inhibits the reaction [Cadmium Chloride results in decreased glutathione biosynthetic process], in Kidney (PMID 21284339)
- [the compound co-treated with Quercetin] inhibits the reaction [Cyclosporine results in decreased glutathione biosynthetic process], in Liver (PMID 17927767)
- the compound inhibits the reaction [Food Additives results in decreased glutathione biosynthetic process], in Liver (PMID 16758767)
- the compound inhibits the reaction [Food Additives results in decreased glutathione biosynthetic process], in Kidney (PMID 16758767)
- the compound inhibits the reaction [Food Additives results in decreased glutathione biosynthetic process], in Brain (PMID 16758767)
- the compound inhibits the reaction [Petroleum results in decreased glutathione biosynthetic process], in Spermatozoa (PMID 25046308)
- the compound inhibits the reaction [Petroleum results in decreased glutathione biosynthetic process], in Testis (PMID 25046308)
- the compound inhibits the reaction [Petroleum results in decreased glutathione biosynthetic process], in Brain (PMID 25046308)
- the compound inhibits the reaction [phoxim results in decreased glutathione biosynthetic process], in Jejunum (PMID 30003487)
- the compound inhibits the reaction [Thyroxine results in decreased glutathione biosynthetic process], in Heart (PMID 17447016)
- the compound results in increased glutathione biosynthetic process, in Heart (PMID 17447016)
- the compound inhibits the reaction [[Acrylamide affects glutathione metabolic process] which results in decreased abundance of Glutathione], in Cerebral Cortex (PMID 38043637)
- the compound inhibits the reaction [[Atrazine affects glutathione metabolic process] which results in decreased abundance of Glutathione], in Erythrocytes (PMID 20136348)
- Ginkgo biloba extract promotes the reaction [the compound inhibits the reaction [endotoxin, Escherichia coli results in decreased glutathione peroxidase activity]], in Kidney (PMID 15669049)
- [the compound co-treated with Sodium Selenite] inhibits the reaction [Mercuric Chloride results in decreased glutathione peroxidase activity], in Testis (PMID 23369933)
- the compound inhibits the reaction [Atrazine results in increased glutathione peroxidase activity], in Erythrocytes (PMID 20136348)
- the compound inhibits the reaction [endotoxin, Escherichia coli results in decreased glutathione peroxidase activity], in Kidney (PMID 15669049)
- the compound inhibits the reaction [Mercuric Chloride results in decreased glutathione peroxidase activity], in Testis (PMID 23369933)
- the compound promotes the reaction [Ginkgo biloba extract inhibits the reaction [endotoxin, Escherichia coli results in decreased glutathione peroxidase activity]], in Kidney (PMID 15669049)
- the compound inhibits the reaction [Atrazine results in increased glutathione transferase activity], in Erythrocytes (PMID 20136348)
- the compound inhibits the reaction [Carbofuran results in decreased glutathione transferase activity], in Brain (PMID 24865641)
- the compound inhibits the reaction [Food Additives results in increased glutathione transferase activity], in Liver (PMID 16758767)
- the compound inhibits the reaction [Food Additives results in increased glutathione transferase activity], in Kidney (PMID 16758767)
- the compound inhibits the reaction [Food Additives results in increased glutathione transferase activity], in Brain (PMID 16758767)
- the compound inhibits the reaction [Petroleum results in decreased glutathione transferase activity], in Spermatozoa (PMID 25046308)
- the compound inhibits the reaction [Petroleum results in decreased glutathione transferase activity], in Testis (PMID 25046308)
- the compound inhibits the reaction [Petroleum results in decreased glutathione transferase activity], in Brain (PMID 25046308)
- the compound promotes the reaction [Thyroxine results in increased glutathione transferase activity], in Heart (PMID 17447016)
- the compound results in increased glutathione transferase activity, in Heart (PMID 17447016)
- the compound inhibits the reaction [Deferoxamine results in increased histamine secretion mediated by immunoglobulin], in Peritoneum, Mast Cells (PMID 6188682)
- [the compound co-treated with Methomyl] affects inositol metabolic process, in Urine (PMID 28425351)
- [[the compound co-treated with Methomyl] affects inositol metabolic process] which results in decreased abundance of Inositol, in Urine (PMID 28425351)
- [the compound co-treated with Methomyl] affects lactone metabolic process, in Plasma (PMID 28425351)
- [[the compound co-treated with Methomyl] affects lactone metabolic process] which results in decreased abundance of L-talo-gamma-lactone, in Plasma (PMID 28425351)
- [the compound co-treated with Ascorbic Acid co-treated with Quercetin] inhibits the reaction [Cadmium Chloride results in decreased L-ascorbic acid biosynthetic process], in Kidney (PMID 21284339)
- [Methomyl co-treated with the compound] results in increased L-aspartate:2-oxoglutarate aminotransferase activity, in Serum (PMID 28425351)
- [Quercetin co-treated with the compound] inhibits the reaction [Cyclosporine results in increased L-aspartate:2-oxoglutarate aminotransferase activity], in Serum (PMID 17927767)
- the compound inhibits the reaction [Cyclosporine results in increased L-aspartate:2-oxoglutarate aminotransferase activity], in Serum (PMID 17927767)
- the compound inhibits the reaction [Food Additives results in increased L-aspartate:2-oxoglutarate aminotransferase activity], in Serum (PMID 16758767)
- the compound inhibits the reaction [Methomyl results in increased L-aspartate:2-oxoglutarate aminotransferase activity], in Serum (PMID 28425351)
- the compound inhibits the reaction [Cyclosporine results in increased leukocyte migration involved in inflammatory response], in Liver (PMID 17927767)
- [the compound co-treated with Selenium] results in decreased leukotriene B4 biosynthetic process, in Esophagus (PMID 22223226)
- Ginkgo biloba extract promotes the reaction [the compound inhibits the reaction [endotoxin, Escherichia coli results in increased lipid catabolic process]], in Blood (PMID 15669049)
- Ginkgo biloba extract promotes the reaction [the compound inhibits the reaction [endotoxin, Escherichia coli results in increased lipid catabolic process]], in Kidney (PMID 15669049)
- [Quercetin co-treated with the compound co-treated with Ascorbic Acid] inhibits the reaction [Cadmium Chloride results in increased lipid catabolic process], in Kidney (PMID 21284339)
- [Quercetin co-treated with the compound] inhibits the reaction [Cyclosporine results in increased lipid catabolic process], in Liver (PMID 17927767)
- [the compound co-treated with Sodium Selenite] inhibits the reaction [Mercuric Chloride results in increased lipid catabolic process], in Testis (PMID 23369933)
- the compound inhibits the reaction [acetamiprid results in increased lipid catabolic process], in Leydig Cells (PMID 28395332)
- the compound inhibits the reaction [Cyclosporine results in increased lipid catabolic process], in Liver (PMID 17927767)
- the compound inhibits the reaction [decamethrin results in increased lipid catabolic process], in Brain (PMID 25439240)
- the compound inhibits the reaction [endotoxin, Escherichia coli results in increased lipid catabolic process], in Blood (PMID 15669049)
- the compound inhibits the reaction [endotoxin, Escherichia coli results in increased lipid catabolic process], in Kidney (PMID 15669049)
- the compound inhibits the reaction [Food Additives results in increased lipid catabolic process], in Liver (PMID 16758767)
- the compound inhibits the reaction [Food Additives results in increased lipid catabolic process], in Kidney (PMID 16758767)
- the compound inhibits the reaction [Food Additives results in increased lipid catabolic process], in Brain (PMID 16758767)
- the compound inhibits the reaction [Mercuric Chloride results in increased lipid catabolic process], in Testis (PMID 23369933)
- the compound inhibits the reaction [Petroleum results in increased lipid catabolic process], in Spermatozoa (PMID 25046308)
- the compound inhibits the reaction [Petroleum results in increased lipid catabolic process], in Testis (PMID 25046308)
- the compound inhibits the reaction [Petroleum results in increased lipid catabolic process], in Brain (PMID 25046308)
- the compound inhibits the reaction [Thyroxine results in increased lipid catabolic process], in Myocardium (PMID 17447016)
- the compound promotes the reaction [Ginkgo biloba extract inhibits the reaction [endotoxin, Escherichia coli results in increased lipid catabolic process]], in Blood (PMID 15669049)
- the compound promotes the reaction [Ginkgo biloba extract inhibits the reaction [endotoxin, Escherichia coli results in increased lipid catabolic process]], in Kidney (PMID 15669049)
- [Zinc co-treated with the compound co-treated with Ascorbic Acid] inhibits the reaction [sodium arsenite results in increased lipid catabolic process], in Brain (PMID 23619517)
- the compound inhibits the reaction [[Acrylamide results in increased lipid oxidation] which results in increased abundance of Malondialdehyde], in Cerebral Cortex (PMID 38043637)
- the compound inhibits the reaction [Diazinon results in increased lipid oxidation], in Aorta (PMID 24392635)
- the compound results in decreased lipid oxidation, in Brain, Synaptosomes (PMID 15075382)
- [the compound results in decreased lipid oxidation] which results in decreased abundance of Thiobarbituric Acid Reactive Substances, in Brain, Synaptosomes (PMID 15075382)
- the compound inhibits the reaction [[sodium arsenite results in increased abundance of Arsenic] which results in decreased locomotion involved in locomotory behavior] (PMID 29233033)
- Ascorbic Acid inhibits the reaction [the compound deficiency results in increased membrane lipid catabolic process], in Liver (PMID 6650302)
- Ascorbic Acid inhibits the reaction [the compound deficiency results in increased membrane lipid catabolic process], in Brain (PMID 6650302)
- Ascorbic Acid inhibits the reaction [the compound deficiency results in increased membrane lipid catabolic process], in Kidney (PMID 6650302)
- [Glutathione co-treated with the compound] results in decreased membrane lipid catabolic process, in Liver, Microsomes (PMID 7132566)
- Glutathione promotes the reaction [the compound results in decreased membrane lipid catabolic process], in Microsomes, Liver (PMID 2352452)
- retinol palmitate inhibits the reaction [the compound deficiency results in increased membrane lipid catabolic process], in Brain (PMID 6650302)
- retinol palmitate inhibits the reaction [the compound deficiency results in increased membrane lipid catabolic process], in Kidney (PMID 6650302)
- retinol palmitate inhibits the reaction [the compound deficiency results in increased membrane lipid catabolic process], in Liver (PMID 6650302)
- [Rifampin co-treated with the compound] results in increased membrane lipid catabolic process (PMID 20305954)
- Salicylic Acid inhibits the reaction [the compound deficiency results in increased membrane lipid catabolic process], in Intestine, Large (PMID 16038882)
- [Thioctic Acid co-treated with the compound] results in decreased membrane lipid catabolic process, in Serum (PMID 14512146)
- the compound affects membrane lipid catabolic process, in Breast, Adipose Tissue (PMID 3918786)
- the compound affects membrane lipid catabolic process, in Liver (PMID 14871588, 3928899, 9429638)
- the compound affects membrane lipid catabolic process, in Microsomes, Liver (PMID 7078357, 7248325)
- the compound affects membrane lipid catabolic process, in Lung, Microsomes (PMID 7078357)
- the compound affects membrane lipid catabolic process, in Mitochondria, Liver (PMID 6959560)
- the compound affects membrane lipid catabolic process, in Mitochondria, Muscle (PMID 6959560)
- the compound affects membrane lipid catabolic process, in Eye (PMID 14580610)
- the compound affects membrane lipid catabolic process, in Neurons (PMID 15753152)
- the compound affects membrane lipid catabolic process, in Brain (PMID 12955582)
- [the compound co-treated with Ascorbic Acid] inhibits the reaction [Streptozocin results in increased membrane lipid catabolic process] (PMID 18549673)
- [the compound co-treated with Ascorbic Acid] results in decreased membrane lipid catabolic process, in Microsomes, Liver (PMID 7248325)
- [the compound co-treated with Curcumin co-treated with Propylthiouracil] results in increased membrane lipid catabolic process, in Mitochondria, Liver (PMID 19174171)
- [the compound co-treated with Nitrogen Dioxide] results in decreased membrane lipid catabolic process, in Microsomes (PMID 7078357)
- [the compound deficiency co-treated with Coconut Oil] results in increased membrane lipid catabolic process, in Liver (PMID 6650302)
- the compound deficiency promotes the reaction [ferrous chloride results in increased membrane lipid catabolic process] (PMID 7288501)
- the compound deficiency results in increased membrane lipid catabolic process, in Intestine, Large (PMID 16038882)
- the compound inhibits the reaction [9,10-Dimethyl-1,2-benzanthracene results in increased membrane lipid catabolic process], in Liver (PMID 6413056)
- the compound inhibits the reaction [allyl alcohol results in increased membrane lipid catabolic process], in Hepatocytes (PMID 2598304)
- the compound inhibits the reaction [Bromisovalum results in increased membrane lipid catabolic process], in Hepatocytes (PMID 2598304)
- the compound inhibits the reaction [[Cadmium Chloride results in increased abundance of Cadmium] which results in increased membrane lipid catabolic process], in Testis (PMID 33604374)
- the compound inhibits the reaction [Carbon Tetrachloride results in increased membrane lipid catabolic process], in Hepatocytes, Cells, Cultured (PMID 3508441)
- the compound inhibits the reaction [Carbon Tetrachloride results in increased membrane lipid catabolic process], in Liver (PMID 11315500, 15900909)
- the compound inhibits the reaction [Carbon Tetrachloride results in increased membrane lipid catabolic process], in Urine (PMID 11315500)
- the compound inhibits the reaction [Carbon Tetrachloride results in increased membrane lipid catabolic process], in Plasma (PMID 11315500)
- the compound inhibits the reaction [Cefotiam results in increased membrane lipid catabolic process], in Kidney Cortex (PMID 17581687)
- the compound inhibits the reaction [Cephaloridine results in increased membrane lipid catabolic process], in Kidney Cortex (PMID 17581687)
- the compound inhibits the reaction [Cephalothin results in increased membrane lipid catabolic process], in Kidney Cortex (PMID 17581687)
- the compound inhibits the reaction [Corticosterone results in increased membrane lipid catabolic process], in Muscle, Skeletal (PMID 10197309)
- the compound inhibits the reaction [Cyclosporine results in increased membrane lipid catabolic process], in Plasma (PMID 15001429)
- the compound inhibits the reaction [Cyclosporine results in increased membrane lipid catabolic process], in Pancreas (PMID 15001429)
- the compound inhibits the reaction [Dehydroepiandrosterone results in increased membrane lipid catabolic process], in Heart (PMID 8929588)
- the compound inhibits the reaction [diethyl maleate results in increased membrane lipid catabolic process], in Hepatocytes (PMID 2598304)
- the compound inhibits the reaction [Endrin results in increased membrane lipid catabolic process] (PMID 2353831)
- the compound inhibits the reaction [ferric nitrilotriacetate results in increased membrane lipid catabolic process], in Kidney (PMID 9192818)
- the compound inhibits the reaction [ferric nitrilotriacetate results in increased membrane lipid catabolic process], in Kidney Tubules, Proximal (PMID 3353995)
- the compound inhibits the reaction [ferric nitrilotriacetate results in increased membrane lipid catabolic process], in Liver, Microsomes (PMID 15949125)
- the compound inhibits the reaction [Gentamicins results in increased membrane lipid catabolic process], in Kidney Cortex (PMID 3111476)
- the compound inhibits the reaction [Glucose results in increased membrane lipid catabolic process], in Mesangial Cells, Cells, Cultured (PMID 8022321)
- the compound inhibits the reaction [Hexachlorobenzene results in increased membrane lipid catabolic process], in Liver (PMID 30064338)
- the compound inhibits the reaction [Iron-Dextran Complex results in increased membrane lipid catabolic process] (PMID 7288501)
- the compound inhibits the reaction [Nicotine results in increased membrane lipid catabolic process], in Liver (PMID 10906423)
- the compound inhibits the reaction [Nicotine results in increased membrane lipid catabolic process], in Lung (PMID 10906423)
- the compound inhibits the reaction [Nicotine results in increased membrane lipid catabolic process], in Heart (PMID 10906423)
- the compound inhibits the reaction [Nitric Oxide results in increased membrane lipid catabolic process], in Retina, Cells (PMID 10496149)
- the compound inhibits the reaction [Tetrachlorodibenzodioxin results in increased membrane lipid catabolic process], in Testis (PMID 12355564)
- the compound inhibits the reaction [Tobacco Smoke Pollution results in increased membrane lipid catabolic process], in Plasma (PMID 19263002)
- the compound inhibits the reaction [Tramadol results in increased membrane lipid catabolic process], in Liver (PMID 31618080)
- the compound inhibits the reaction [Triiodothyronine, Reverse results in increased membrane lipid catabolic process], in Heart (PMID 17198541)
- the compound promotes the reaction [6-methoxytryptoline inhibits the reaction [Nitric Oxide results in increased membrane lipid catabolic process]], in Retina, Cells (PMID 10496149)
- the compound promotes the reaction [Melatonin inhibits the reaction [Nitric Oxide results in increased membrane lipid catabolic process]], in Retina, Cells (PMID 10496149)
- the compound promotes the reaction [N-acetylserotonin inhibits the reaction [Nitric Oxide results in increased membrane lipid catabolic process]], in Retina, Cells (PMID 10496149)
- the compound results in decreased membrane lipid catabolic process, in Microsomes, Liver (PMID 2352452, 7873569)
- the compound results in decreased membrane lipid catabolic process, in Liver (PMID 10572938, 20520981, 6524888)
- the compound results in decreased membrane lipid catabolic process, in Lung (PMID 7564484)
- the compound results in decreased membrane lipid catabolic process, in Hepatocytes, Cells, Cultured (PMID 7934654)
- the compound results in decreased membrane lipid catabolic process, in Intestines (PMID 8552434)
- the compound results in decreased membrane lipid catabolic process, in Kidney (PMID 12736908, 9530244)
- the compound results in decreased membrane lipid catabolic process, in Colon, Mucous Membrane (PMID 11173900)
- the compound results in decreased membrane lipid catabolic process, in Hepatocytes (PMID 20650237)
- the compound results in decreased membrane lipid catabolic process, in Gastric Mucosa (PMID 10749339)
- [the compound results in increased activity of Calcium] affects the reaction [Calcium inhibits the reaction [Ethacrynic Acid results in increased membrane lipid catabolic process]], in Hepatocytes, Cells, Cultured (PMID 8448811)
- the compound results in increased membrane lipid catabolic process, in Liver (PMID 2161385)
- the compound results in increased membrane lipid catabolic process, in Gastrointestinal Tract (PMID 2161385)
- the compound inhibits the reaction [[sodium arsenite results in increased abundance of Arsenic] which results in decreased memory] (PMID 29233033)
- the compound inhibits the reaction [acetamiprid results in decreased mitochondrion organization], in Leydig Cells (PMID 28395332)
- the compound inhibits the reaction [Trichlorfon results in increased negative regulation of androgen secretion], in Leydig Cells (PMID 37419161)
- [the compound co-treated with Selenium] affects negative regulation of cell population proliferation, in Esophagus (PMID 22223226)

Compound: Vitamin E (MeSH D014810)
